USH1C: pathway-derived functional interactions
Reactome functional interaction network. Organism: Homo sapiens.

USH1C is acted on by [activation] OTOG, OTOGL, STRC.
USH1C is functionally linked, without direction, to [same complex] CAPZA1, CAPZA2, CAPZB, CASK, CDH23, CIB2, CLIC5, EPB41L1, EPB41L3, EPS8, EPS8L2, ESPN, ESPNL, EZR, FSCN2, GRXCR1, GRXCR2, GSN, LHFPL5, LIN7A, MPP1, MSN, MYH9, MYO15A, MYO1C, MYO3A, MYO3B, MYO7A, PCDH15, PJVK, PLS1, RDX, RIPOR2, SPTAN1, SPTBN1, TAX1BP3, TMC1, TMC2, TMIE, TPRN, TRIOBP, TWF1, TWF2, USH1G, WHRN, XIRP2.